Pathway figure: Bypass signalling by B1 integrin inhibition
Paper: Integr(at)in(g) EGFR therapy in HNSCC. Valentina D’Amato, et al. Ann Transl Med. 2015 Dec;3(21):338. PMC4691002, F1
Text mining of the figure suggests these Homo sapiens genes: MAPK3, EGFR, PTK2

Caption: Bypass signalling by β1 integrin inhibition. Inhibition of β1 integrin by the antibody AIIB2 results in dissociation of the FAK-ERK1 protein complex and activation of the EGFR pathway, with hyperphosphorylation of ERK1. EGFR, epidermal growth factor.
